Drug: Atropine and pralidoxime chloride
KEGG drug D12759
Also called: Atnaa (TN); Duodote (TN)

Properties
* Component: Pralidoxime chloride, Atropine

Efficacy
* Antidote (organicphosphorus compound)

Products
* ATNAA ATROPINE AND PRALIDOXIME CHLORIDE (Meridian Medical Technologies)

Classification
* Anatomical Therapeutic Chemical (ATC) classification > V VARIOUS > V03 ALL OTHER THERAPEUTIC PRODUCTS > V03A ALL OTHER THERAPEUTIC PRODUCTS > V03AB Antidotes > V03AB54 Pralidoxime and atropine

Comment
* ATC code: V03AB54
* Product: D12759<US>

Cross-references
* PubChem: 497621172
